Compound: [Gamma-glutamyl-L-cysteine]-S-conjugate
KEGG compound C22460

Properties
  Formula: C8H13N2O5SR

Reactions
  R-S-Glutathione + H2O <=> [Gamma-glutamyl-L-cysteine]-S-conjugate + Glycine (R12941, EC 3.4.17.25)

Comment
  Generic compound in reaction hierarchy

Cross-references
  PubChem: 497619819
